GOLGB1 (golgin B1)
Signalling relations curated in SPIKE. Organism: Homo sapiens.

- Interacts with: SLC2A3 (IP) [PMID 16169070]; SKIL (Y2H) [PMID 15231748]; SREBF2 (Y2H) [PMID 20936779]; CAV2 (IP) [PMID 16169070]; NDUFA1 (IP) [PMID 16169070]; PFN2 (IP) [PMID 16169070]; BRMS1 (IP) [PMID 16169070]; CEP126 (Y2H) [PMID 16169070, 17145710]; UBE2I (Y2H) [PMID 20936779]; MAPK7 (Y2H) [PMID 20936779]; VTI1B (IP) [PMID 16169070]